Organism: Homo sapiens
Source: CollecTRI
Content: signed transcription factor to target gene interactions collected from curated and text-mined resources

Targets with no sign in the literature, counted as activated by default (1):
- ANKRD37 (ankyrin repeat domain 37): IntAct; PMID 23746844

Transcription factor: MED26 (mediator complex subunit 26)
